Taurine and hypotaurine metabolism in Homo sapiens
Subsystem of Recon 2, a genome-scale metabolic model of Homo sapiens, version 2.04. It holds 8 reactions and 6 genes.

- O2 + L-cysteine → 2 H+ + 3-Sulfino-L-alanine in the cytosol. cysteine oxidase (EC 1.13.11.20), encoded by CDO1. PMID 14514920.
- 2 H+ + 3-Sulfino-L-alanine → CO2 + Hypotaurine in the cytosol. 3-Sulfino-L-alanine carboxy-lyase (EC 4.1.1.15), encoded by (CSAD) or (GAD1) or (GAD2) or (GAD1).
- O2 + 2 Hypotaurine → 2 Taurine in the cytosol. Hypotaurine oxidase, no gene assigned. PMID 15189131. SAB mechanism follows uncertain information in PMID 15189131
- Sodium [cytosol] + Taurine [cytosol] ⇌ Taurine [peroxisome] + Sodium [peroxisome]. taurine transport (sodium symport) (cytosol to peroxisome), encoded by SLC6A6. PMID 8010975.
- H2O + NAD+ + Hypotaurine ⇌ H+ + NADH + Taurine in the cytosol. hypotaurine:NAD+ oxidoreductase Taurine and hypotaurine metabolism EC:1.8.1.3, no gene assigned. PMID 13979247, 16680556, 7295801.
- O2 + cysteaminium ⇌ H+ + Hypotaurine in the cytosol. Cysteamine:oxygen oxidoreductase Taurine and hypotaurine metabolism EC:1.13.11.19, encoded by ADO. PMID 17153586, 17581819, 3657558.
- O2 + 2 H+ + 2 3-Sulfino-L-alanine → 2 L-cysteate(1-) in the cytosol. cysteinesulfinic acid oxidase, no gene assigned. as described in Bender (Nutritional biochmeistry of the vitamins, 2nd edition)  MM
- H+ + L-cysteate(1-) → CO2 + Taurine in the cytosol. 3-Sulfoalanine carboxy-lyase (EC 4.1.1.15), encoded by (CSAD) or (GAD1) or (GAD2) or (GAD1).